Data on one enzyme class from the literature (BRENDA)
Reaction: L-phenylalanine + O2 = 2-phenylacetamide + CO2 + H2O

Reaction and mechanism:
- L-phenylalanine + O2 = 2-phenylacetamide + CO2 + H2O (mechanism); Pseudomonas sp. [Koyama 1986]

Natural substrates and products:
- the enzyme also catalyzes the oxidative deamination of L-methionine; Pseudomonas sp., Pseudomonas sp. P-501 [Ida 2011]
- L-Phe + O2 -> 2-phenylacetamide + CO2 + H2O (highly specific for L-phenylalanine); Pseudomonas sp., Pseudomonas sp. P-501 [Ida 2011]
- L-phenylalanine + O2 -> 2-phenylacetamide + CO2 + H2O; Pseudomonas sp., Pseudomonas sp. P-501 [Suzuki 2004]
- L-phenylalanine + O2 -> 2-phenylacetamide + CO2 + H2O (oxidative deamination and oxygenative decarboxylation of L-phenylalanine, L-tyrosine, L-tryptophan, and L-methionine); Pseudomonas sp., Pseudomonas sp. P-501 [Ida 2008]

Substrates and products:
- purple intermediates consist of the reduced enzyme and an imino acid derived from a substrate, structure determination of the intermediates by resonance Raman spectroscopy; Pseudomonas sp., Pseudomonas sp. P-501 [Suzuki 1991]
- beta-2-thienyl-DL-Ala + O2 -> ? + CO2 + H2O; Pseudomonas sp. [Koyama 1984b]
- beta-2-thienyl-DL-Ala + O2 -> ? + NH3 + H2O2; Pseudomonas sp., Pseudomonas sp. P-501 [Koyama 1984b, Koyama 1986]
- DL-m-Tyr + O2 -> ? + CO2 + H2O; Pseudomonas sp. [Koyama 1984b]
- DL-m-Tyr + O2 -> ? + NH3 + H2O2; Pseudomonas sp. [Koyama 1984b]
- DL-o-Tyr + O2 -> ? + CO2 + H2O; Pseudomonas sp., Pseudomonas sp. P-501 [Koyama 1984b]
- DL-o-Tyr + O2 -> ? + NH3 + H2O2; Pseudomonas sp. [Koyama 1984b]
- L-Ala + O2 -> ? + CO2 + H2O (9% of the activity with L-Phe); Pseudomonas sp. [Koyama 1982]
- L-Ile + O2 -> ? + CO2 + H2O (8% of the activity with L-Phe); Pseudomonas sp. [Koyama 1982]
- L-Met + O2 -> 2-oxo-methiolbutyrate + NH3 + H2O2; Pseudomonas sp. [Koyama 1984b]
- L-Met + O2 -> ? + CO2 + H2O; Pseudomonas sp., Pseudomonas sp. P-501 [Koyama 1986, Ida 2011]
- L-Met + O2 -> ? + CO2 + H2O (19% of the activity with L-Phe); Pseudomonas sp., Pseudomonas sp. P-501 [Koyama 1982]
- L-norleucine + O2 -> ? + NH3 + H2O2; Pseudomonas sp. [Koyama 1984b]
- L-Phe + O2 -> 2-phenylacetamide + CO2 + H2O; Pseudomonas sp., Pseudomonas sp. P-501 [Koyama 1984a, Koyama 1983, Koyama 1984b, Koyama 1986, Suzuki 1991, Ohta 2006]
- L-Phe + O2 -> 2-phenylacetamide + CO2 + H2O (product: enzyme produces both beta-phenylpyruvate and alpha-phenylacetamide from L-Phe: 0.2 mol each of beta-phenylpyruvate, ammonia and H2O2 and 0.8 mol each of alpha-phenylacetamide and CO2 under aerobic conditions); Pseudomonas sp., Pseudomonas sp. P-501 [Koyama 1982]
- L-Phe + O2 -> 2-phenylacetamide + CO2 + H2O (wild-type PAOpt produces higher amounts of phenylacetamide (PAM) than phenylpyruvate (PPV) as expected, but phenylacetamide is not produced by the R143K and Y536F mutants); Pseudomonas sp., Pseudomonas sp. P-501 [Ida 2011]
- L-Phe + O2 -> beta-phenylpyruvate + NH3 + H2O2; Pseudomonas sp., Pseudomonas sp. P-501 [Koyama 1984b]
- L-Phe + O2 -> beta-phenylpyruvate + NH3 + H2O2 (enzyme produces both beta-phenylpyruvate and alpha-phenylacetamide from L-Phe: 0.2 mol each of beta-phenylpyruvate, ammonia and H2O2 and 0.8 mol each of alpha-phenylacetamide and CO2 under aerobic conditions); Pseudomonas sp., Pseudomonas sp. P-501 [Koyama 1982]
- L-Trp + O2 -> ? + CO2 + H2O (9% of the activity with L-Phe); Pseudomonas sp., Pseudomonas sp. P-501 [Koyama 1982]
- L-Tyr + O2 -> ? + CO2 + H2O; Pseudomonas sp., Pseudomonas sp. P-501 [Koyama 1984b]
- L-Tyr + O2 -> ? + CO2 + H2O (44% of the activity with L-Phe); Pseudomonas sp., Pseudomonas sp. P-501 [Koyama 1982]
- L-Tyr + O2 -> ? + NH3 + H2O2; Pseudomonas sp., Pseudomonas sp. P-501 [Koyama 1984b, Koyama 1986]
- p-fluoro-DL-Phe + O2 -> ? + CO2 + H2O; Pseudomonas sp. [Koyama 1984b]
- p-fluoro-DL-Phe + O2 -> ? + NH3 + H2O2; Pseudomonas sp. [Koyama 1984b]

Cofactors:
- FAD; Pseudomonas sp. [Ida 2011]
- FAD (contains 2 mol of FAD per mol of enzyme); Pseudomonas sp. [Koyama 1983, Koyama 1986]
- FAD (noncovalently bound); Pseudomonas sp. [Suzuki 2004]
- flavin adenine dinucleotide (FAD); Pseudomonas sp. [Ida 2008]

Activators (+):
- Pronase; Pseudomonas sp. [Ida 2008]
- Trypsin; Pseudomonas sp. [Ida 2008]

Inhibitors (-):
- 1,10-phenanthroline (slight); Pseudomonas sp. [Koyama 1983]
- 2,2'-dipyridyl (slight); Pseudomonas sp. [Koyama 1983]
- 2-amino benzoate; Pseudomonas sp. [Ida 2008]
- 3-Phenylpropionic acid (competitive towards L-Phe); Pseudomonas sp. [Koyama 1984b]
- 4-phenylbutyric acid (competitive towards L-Phe); Pseudomonas sp. [Koyama 1984b]
- 5-phenylpentanoate; Pseudomonas sp. [Koyama 1984b, Koyama 1986]
- 8-hydroxyquinoline (slight); Pseudomonas sp. [Koyama 1983]
- CuSO4 (preferentially inhibits oxidase activity versus oxygenase activity); Pseudomonas sp. [Koyama 1983]
- D-Phe; Pseudomonas sp. [Koyama 1984b]
- FeSO4 (preferentially inhibits oxidase activity versus oxygenase activity); Pseudomonas sp. [Koyama 1983]
- HgCl2; Pseudomonas sp. [Koyama 1983]
- phenylacetic acid (inhibits both oxidation and oxygenation of L-Phe); Pseudomonas sp. [Koyama 1984b]
- ZnSO4; Pseudomonas sp. [Koyama 1983]

Ki:
- 0.017 mM for 3-phenylpropanoate; Pseudomonas sp. [Koyama 1984b]
- 0.056 mM for 4-phenyl-n-butyrate; Pseudomonas sp. [Koyama 1984b]
- 0.098 mM for phenylacetic acid; Pseudomonas sp. [Koyama 1984b]
- 0.87 mM for 2-amino benzoate (20 mM Tris-HCl, pH 8.0, 25°C); Pseudomonas sp. [Ida 2008]
- 0.93 mM for 5-phenylpentanoate; Pseudomonas sp. [Koyama 1984b]
- 7.1 mM for D-Phe; Pseudomonas sp. [Koyama 1984b]

KM:
- 0.0107 mM for L-Phe; Pseudomonas sp. [Koyama 1983]
- 0.011 mM for L-Phe (oxygenation); Pseudomonas sp. [Koyama 1984b]
- 0.012 mM for p-fluoro-DL-Phe (calculation from oxygen consumption due to oxidation and/or oxygenation); Pseudomonas sp. [Koyama 1984b]
- 0.0133 mM for L-Phe (oxidation); Pseudomonas sp. [Koyama 1984b]
- 0.0159 mM for L-phenylalanine (active enzyme comparable to native enzyme, 20 mM Tris-HCl, pH 8.0, 25°C); Pseudomonas sp. [Ida 2008]
- 0.017 mM for L-phenylalanine (pH 8.0, 25°C); Pseudomonas sp. [Suzuki 2004]
- 0.048 mM for DL-m-Tyr; Pseudomonas sp. [Koyama 1984b]
- 0.052 mM for beta-2-thienyl-DL-Ala (calculation from oxygen consumption due to oxidation and/or oxygenation); Pseudomonas sp. [Koyama 1984b]
- 0.071 mM for beta-2-Thienylalanine; Pseudomonas sp. [Koyama 1986]
- 0.1 mM for L-Phe; Pseudomonas sp. [Koyama 1986]
- 0.189 mM for DL-o-Tyr (calculation from oxygen consumption due to oxidation and/or oxygenation); Pseudomonas sp. [Koyama 1984b]
- 0.275 mM for L-Tyr (calculation from oxygen consumption due to oxidation and/or oxygenation); Pseudomonas sp. [Koyama 1984b]
- 0.502 mM for L-Met (calculation from oxygen consumption due to oxidation and/or oxygenation); Pseudomonas sp. [Koyama 1984b]
- 0.83 mM for L-norleucine (calculation from oxygen consumption due to oxidation and/or oxygenation); Pseudomonas sp. [Koyama 1984b]
- 1.82 mM for O2; Pseudomonas sp. [Koyama 1983]
- 1.96 mM for O2 (oxygenation); Pseudomonas sp. [Koyama 1984b]
- 2.04 mM for O2 (oxidation); Pseudomonas sp. [Koyama 1984b]
- 2.2 mM for L-Met; Pseudomonas sp. [Koyama 1986]
- 3.4 mM for L-phenylalanine (M142A mutant (elevated compared to 1.8 mM for wild-type), 20 mM Tris-HCl, pH 8.0, 25°C); Pseudomonas sp. [Ida 2008]
- 4 mM for L-Tyr; Pseudomonas sp. [Koyama 1986]

kcat:
- 103 s-1 for L-phenylalanine (pH 8.0, 25°C); Pseudomonas sp. [Suzuki 2004]
- 115 s-1 for L-phenylalanine (active enzyme comparable to native enzyme, 20 mM Tris-HCl, pH 8.0, 25°C); Pseudomonas sp. [Ida 2008]

Specific activity:
- 102.5 µmol/min/mg; Pseudomonas sp. [Koyama 1982]

Variants:
- K478A (catalytic activity 1/200 of the wild-type enzyme); Pseudomonas sp. [Ida 2008]
- M142A (kcat is 1/10 of the wild-type enzyme, Km is elevated, affinity for oxygen seems decreased); Pseudomonas sp. [Ida 2008]
- R143A (inactive); Pseudomonas sp. [Ida 2011]
- R143A (mutant enzyme shows no activity); Pseudomonas sp. [Ida 2011]
- R143K (mutant enzyme shows 400fold lower activity compared to wild-type. Wild-type PAOpt produces higher amounts of phenylacetamide (PAM) than phenylpyruvate (PPV) as expected, but PAM is not produced by the R143K and Y536F mutants); Pseudomonas sp. [Ida 2011]
- R143K (the mutant has about 400fold lower activity than the wild type enzyme); Pseudomonas sp. [Ida 2011]
- Y536A (inactive); Pseudomonas sp. [Ida 2011]
- Y536A (mutant enzyme shows no activity); Pseudomonas sp. [Ida 2011]
- Y536F (mutant enzyme shows 17fold lower activity compared to wild-type. Wild-type PAOpt produces higher amounts of phenylacetamide (PAM) than phenylpyruvate (PPV) as expected, but PAM is not produced by the R143K and Y536F mutants); Pseudomonas sp. [Ida 2011]
- Y536F (the mutant has about 17fold lower activity than the wild type enzyme); Pseudomonas sp. [Ida 2011]

Subunits:
- dimer (2 * 68000, SDS-PAGE); Pseudomonas sp. [Koyama 1983]
- homodimer (2 * x, N-terminal 14 residue prosequence, alpha subunit, dipeptide, beta subunit); Pseudomonas sp. [Ida 2008]

Molecular weight:
- 140000 Da (gel filtration); Pseudomonas sp. [Koyama 1983]
- 68000 Da (2 * 68000, SDS-PAGE); Pseudomonas sp. [Koyama 1983]

pH optimum:
- 11 (formation of beta-phenylpyruvate); Pseudomonas sp. [Koyama 1983]
- 6-9.5 (formation of alpha-phenylacetamide); Pseudomonas sp. [Koyama 1983]
- 7 (assay at); Pseudomonas sp. [Ida 2011]

pH range:
- 9.8-11.8 (50% of maximal activity at pH 9.8 and 11.8, formation of beta-phenylpyruvate); Pseudomonas sp. [Koyama 1983]

Temperature optimum:
- 25 °C (assay at); Pseudomonas sp. [Ida 2011]
- 45 °C (formation of alpha-phenylacetamide); Pseudomonas sp. [Koyama 1983]
- 65 °C (formation of beta-phenylpyruvate); Pseudomonas sp. [Koyama 1983]

Temperature range:
- 20-70 °C (20°C: about 65% of maximal activity, 70°C: about 50% of maximal activity, formation of alpha-phenylacetamide); Pseudomonas sp. [Koyama 1983]
- 40-85 °C (40°C: about 50% of maximal activity 40°C and 85°C, formation of beta-phenylpyruvate); Pseudomonas sp. [Koyama 1983]

Thermal stability:
- 60 °C (10 min, no loss of activity); Pseudomonas sp. [Koyama 1983]
- 80 °C (10 min, 46% loss of activity); Pseudomonas sp. [Koyama 1983]
- 85 °C (10 min, 90% loss of activity); Pseudomonas sp. [Koyama 1983]

Storage:
- -20°C, 1 mM or 10 mM potassium phosphate buffer, pH 7.0, stable for at least 6 months; Pseudomonas sp. [Koyama 1983]

Crystal structure:
- complexed with L-Phe and L-Met, vapor diffusion method, using 0.1 M HEPES (pH 7.5) and 1.0 M ammonium sulfate; Pseudomonas sp. [Ida 2011]
- crystal structure of PAOpt individually complexed with L-Phe and L-Met is constructed at constructed at 1.0-1.25 A resolution. The benzene ring of L-Phe is packed in six hydrophobic amino acid side chains versus the two hydrophobic side chains of L-amino acid oxidase. The distance between the substrate Calpha atom and water is shorter in the PAOpt-L-Met complex than in the PAOpt-L-Phe complex; Pseudomonas sp. [Ida 2011]
- crystals of noncatalytic proenzyme, activated enzyme, and enzyme o-amino benzoate complex, purified protein in 10 mM Tris-HCl (pH 8.0), concentrated, mixed with 0.1 M HEPES (pH 7.5) and 1.7 M ammonium sulfate (for the proenzyme) or 1.0 M ammonium sulfate (for the active enzyme), 30% glycerol in buffer as cryoprotectant, the enzyme amino benzoate complex is prepared by a soaking method with the cryoprotectant; Pseudomonas sp. [Ida 2008]

Cloning:
- expressed in Escherichia coli; Pseudomonas sp. [Ida 2011]
- expressed in Escherichia coli BL21(DE3) as His-tag fusion protein; Pseudomonas sp. [Suzuki 2004]
- expression of the proenzyme in Escherichia coli, site-directed mutation introduced on the wild-type proenzyme gene in the plasmid pPAO+15, expression of proenzyme mutants in Escherichia coli BL21(DE3); Pseudomonas sp. [Ida 2008]

Purification:
- cell disruption by sonication, centrifugation, supernatant applied to HisTrap HP column equilibrated with 20 mM Tris-HCl (pH 8.0) containing 500 mM NaCl, elution with linear gradient of imidazole from 0-0.5 M, ammonium sulfate added to eluted fractions, centrifugation of precipitate, solution in 20 mM Tris-HCl (pH 8.0) containing 300 mM ammonium sulfate, several chromatographic steps using HiTrap Phenyl FF, Resource Q, and HiLoad 16/60 Superdex 200 prep grade, activated enzyme purified by HiTrap Q HP and gel filtration; Pseudomonas sp. [Ida 2008]
- recombinant enzyme using His-tag; Pseudomonas sp. [Suzuki 2004]

Application:
- analysis (a simple and rapid enzymic determination of L-Phe with L-phenylalanine oxidase (deaminating and decarboxylating)); Pseudomonas sp. [Koyama 1984a]

Enzyme: EC 1.13.12.9: phenylalanine 2-monooxygenase.
Class: Oxidoreductases > Acting on single donors with incorporation of molecular oxygen (oxygenases) > With incorporation of one atom of oxygen (internal monooxygenases or internal mixed-function oxidases)
Synonyms: CC-LPOX, L-Phe oxidase, L-phenylalanine oxidase, L-phenylalanine oxidase (deaminating and decarboxylating), oxidase, phenylalanine (deaminating, decarboxylating), PAOpt, proPAO
KEGG pathways: Cysteine and methionine metabolism; Phenylalanine metabolism; Phenylalanine, tyrosine and tryptophan biosynthesis
BRENDA pathways: methionine metabolism
Protein:
- Pseudomonas sp., Pseudomonas sp. P-501 [Ohta 2006]
- P-501; Pseudomonas sp., Pseudomonas sp. P-501 [Koyama 1984a, Koyama 1982, Koyama 1983, Koyama 1984b, Koyama 1986, Suzuki 1991, Ida 2008]
- Q5W9R9; Pseudomonas sp., Pseudomonas sp. P-501 [Suzuki 2004, Ida 2011]
Names used:
- L-Phe oxidase; Pseudomonas sp. [Ida 2011]
- L-phenylalanine oxidase; Pseudomonas sp. [Ohta 2006, Ida 2008, Ida 2011]
- L-phenylalanine oxidase (deaminating and decarboxylating); Pseudomonas sp. [Ida 2011]
- PAOpt; Pseudomonas sp. [Ida 2011]
- PAOpt (activated enzyme); Pseudomonas sp. [Ida 2008]
- proPAO (noncatalytic proenzyme, activated by proteolytic cleavage); Pseudomonas sp. [Ida 2008]

References:
[Koyama 1984a] Koyama, H. A simple and rapid enzymatic determination of L-phenylalanine with a novel L-phenylalanine oxidase (deaminating and decarboxylating) from Pseudomonas sp. P-501 (1984), Clin. Chim. Acta, 136, 131-136.
[Koyama 1982] Koyama, H. Purification and characterization of a novel L-phenylalanine oxidase (deaminating and decarboxylating) from Pseudomonas sp. P-501 (1982), J. Biochem., 92, 1235-1240.
[Koyama 1983] Koyama, H. Further characterization of a novel L-phenylalanine oxidase (deaminating and decarboxylating) from Pseudomonas sp. P-501 (1983), J. Biochem., 93, 1313-1319.
[Koyama 1984b] Koyama, H. Oxidation and oxygenation of L-amino acids catalyzed by a L-phenylalanine oxidase (deaminating and decarboxylating) from Pseudomonas sp. P-501 (1984), J. Biochem., 96, 421-427.
[Koyama 1986] Koyama, H.; Suzuki, H. Spectral and kinetic studies on Pseudomonas L-phenylalanine oxidase (deaminating and decarboxylating) (1986), J. Biochem., 100, 859-866.
[Suzuki 1991] Suzuki, H.; Koyama, H.; Nishina, Y.; Sato, K.; Shiga, K. A resonance Raman study on a reaction intermediate of Pseudomonas L-phenylalanine oxidase (deaminating and decarboxylating) (1991), J. Biochem., 110, 169-172.
[Suzuki 2004] Suzuki, H.; Higashi, Y.; Asano, M.; Suguro, M.; Kigawa, M.; Maeda, M.; Katayama, S.; Mukouyama, E.B.; Uchiyama, K. Sequencing and expression of the L-phenylalanine oxidase gene from Pseudomonas sp. P-501. Proteolytic activation of the proenzyme (2004), J. Biochem., 136, 617-627.
[Ohta 2006] Ohta, Y.; Mukouyama, E.B.; Suzuki, H. Kinetic isotope effect of the L-phenylalanine oxidase from Pseudomonas sp. P-501 (2006), J. Biochem., 139, 551-555.
[Ida 2008] Ida, K.; Kurabayashi, M.; Suguro, M.; Hiruma, Y.; Hikima, T.; Yamomoto, M.; Suzuki, H. Structural basis of proteolytic activation of L-phenylalanine oxidase from Pseudomonas sp. P-501 (2008), J. Biol. Chem., 283, 16584-16590.
[Ida 2011] Ida, K.; Suguro, M.; Suzuki, H. High resolution X-ray crystal structures of L-phenylalanine oxidase (deaminating and decarboxylating) from Pseudomonas sp. P-501. Structures of the enzyme-ligand complex and catalytic mechanism (2011), J. Biochem., 150, 659-669.